Glutaric Aciduria Type I (SMP0000185, PW000107)

Organism: Homo sapiens
Category: Disease

Description:
Glutaric Aciduria Type 1 is a rare autosomal recessive disease caused by a mutation in the GCDH which codes for glutaryl-CoA dehydrogenase. A deficiency in this enzyme results in accumulation of 3-hydroxybutyric acid, 3-hydroxyglutaric acid, glutaconic acid, glutaric acid, and ketone bodies in urine. Symptoms include encephalopathy, grimacing, dystonia, metabolic acidosis, and hygroma. Treatment includes a low-protein diet, L-carnitine, riboflavin, and anticonvulsants.

Proteins:
Trifunctional enzyme subunit alpha, mitochondrial (HADHA, P40939); Enoyl-CoA hydratase, mitochondrial (ECHS1, P30084); Medium-chain specific acyl-CoA dehydrogenase, mitochondrial (ACADM, P11310); Short-chain specific acyl-CoA dehydrogenase, mitochondrial (ACADS, P16219); 3-ketoacyl-CoA thiolase, mitochondrial (ACAA2, P42765); Acetyl-CoA acetyltransferase, mitochondrial (ACAT1, P24752); Carnitine O-palmitoyltransferase 1, liver isoform (CPT1A, P50416); Carnitine O-palmitoyltransferase 2, mitochondrial (CPT2, P23786); Long-chain-fatty-acid--CoA ligase 1 (ACSL1, P33121); Short/branched chain specific acyl-CoA dehydrogenase, mitochondrial (ACADSB, P45954); Trifunctional enzyme subunit beta, mitochondrial (HADHB, P55084); Very long-chain specific acyl-CoA dehydrogenase, mitochondrial (ACADVL, P49748); Glutaryl-CoA dehydrogenase, mitochondrial (GCDH, Q92947); Long-chain specific acyl-CoA dehydrogenase, mitochondrial (ACADL, P28330)

Metabolites:
(2E)-Decenoyl-CoA; (2E)-Hexadecenoyl-CoA; (2E)-Hexenoyl-CoA; (2E)-Octenoyl-CoA; (2E)-Tetradecenoyl-CoA; 3-Hydroxybutyryl-CoA; 3-Hydroxydecanoyl-CoA; 3-Hydroxydodecanoyl-CoA; 3-Hydroxyhexadecanoyl-CoA; 3-Hydroxyhexanoyl-CoA; 3-Hydroxyoctanoyl-CoA; 3-Hydroxytetradecanoyl-CoA; 3-Oxodecanoyl-CoA; 3-Oxododecanoyl-CoA; 3-Oxohexadecanoyl-CoA; 3-Oxohexanoyl-CoA; 3-Oxooctanoyl-CoA; 3-Oxotetradecanoyl-CoA; Acetoacetyl-CoA; Acetyl-CoA; Adenosine monophosphate; Adenosine triphosphate; Butyryl-CoA; Carbon dioxide; Coenzyme A; Crotonoyl-CoA; Decanoyl-CoA; Glutaryl-CoA; Hexanoyl-CoA; Hydrogen Ion; L-Carnitine; L-Palmitoylcarnitine; Lauroyl-CoA; NAD; NADH; Octanoyl-CoA; Palmitic acid; Palmityl-CoA; Pyrophosphate; Reduced electron-transfer flavoprotein; Tetradecanoyl-CoA; Water; electron-transfer flavoprotein

Steps:
1. Lauroyl-CoA + electron-transfer flavoprotein => Reduced electron-transfer flavoprotein + (2E)-Tetradecenoyl-CoA; catalyst: Long-chain specific acyl-CoA dehydrogenase, mitochondrial (ACADL), Medium-chain specific acyl-CoA dehydrogenase, mitochondrial (ACADM); EC 1.3.8.7; in Mitochondrial Matrix
2. 3-Hydroxydodecanoyl-CoA => Water + (2E)-Tetradecenoyl-CoA; catalyst: Enoyl-CoA hydratase, mitochondrial (ECHS1); EC 4.2.1.17; in Mitochondrial Matrix
3. 3-Hydroxydodecanoyl-CoA + NAD <=> 3-Oxododecanoyl-CoA + NADH + Hydrogen Ion; catalyst: Trifunctional enzyme, mitochondrial (HADHA, HADHB); in Mitochondrial Matrix
4. Acetyl-CoA + Decanoyl-CoA => Coenzyme A + 3-Oxododecanoyl-CoA; catalyst: Acetyl-CoA acyltransferase (ACAA2); EC 2.3.1.16; in Mitochondrial Matrix
5. NAD + 3-Hydroxydecanoyl-CoA <=> 3-Oxodecanoyl-CoA + NADH + Hydrogen Ion; catalyst: Trifunctional enzyme, mitochondrial (HADHA, HADHB); in Mitochondrial Matrix
6. 3-Hydroxydecanoyl-CoA <=> (2E)-Decenoyl-CoA + Water; catalyst: Enoyl-CoA hydratase, mitochondrial (ECHS1); EC 4.2.1.17; in Mitochondrial Matrix
7. Acetyl-CoA + Octanoyl-CoA <=> Coenzyme A + 3-Oxodecanoyl-CoA; catalyst: Acetyl-CoA acyltransferase (ACAA2); EC 2.3.1.16; in Mitochondrial Matrix
8. 3-Hydroxyoctanoyl-CoA + NAD <=> NADH + 3-Oxooctanoyl-CoA + Hydrogen Ion; catalyst: Trifunctional enzyme, mitochondrial (HADHA, HADHB); in Mitochondrial Matrix
9. 3-Hydroxyoctanoyl-CoA <=> Water + (2E)-Octenoyl-CoA; catalyst: Enoyl-CoA hydratase, mitochondrial (ECHS1); EC 4.2.1.17; in Mitochondrial Matrix
10. Acetyl-CoA + Hexanoyl-CoA <=> Coenzyme A + 3-Oxooctanoyl-CoA; catalyst: Acetyl-CoA acyltransferase (ACAA2); EC 2.3.1.16; in Mitochondrial Matrix
11. 3-Hydroxyhexadecanoyl-CoA <=> (2E)-Hexadecenoyl-CoA + Water; catalyst: Enoyl-CoA hydratase, mitochondrial (ECHS1); EC 4.2.1.17; in Mitochondrial Matrix
12. Acetyl-CoA + Tetradecanoyl-CoA <=> Coenzyme A + 3-Oxohexadecanoyl-CoA; catalyst: Acetyl-CoA acyltransferase (ACAA2); EC 2.3.1.16; in Mitochondrial Matrix
13. 3-Hydroxyhexadecanoyl-CoA + NAD <=> 3-Oxohexadecanoyl-CoA + NADH + Hydrogen Ion; catalyst: Trifunctional enzyme, mitochondrial (HADHA, HADHB); in Mitochondrial Matrix
14. 3-Hydroxytetradecanoyl-CoA <=> Water + (2E)-Tetradecenoyl-CoA; catalyst: Enoyl-CoA hydratase, mitochondrial (ECHS1); EC 4.2.1.17; in Mitochondrial Matrix
15. Lauroyl-CoA + Acetyl-CoA => 3-Oxotetradecanoyl-CoA + Coenzyme A; catalyst: Acetyl-CoA acyltransferase (ACAA2); EC 2.3.1.16; in Mitochondrial Matrix
16. 3-Hydroxytetradecanoyl-CoA + NAD <=> 3-Oxotetradecanoyl-CoA + NADH + Hydrogen Ion; catalyst: Trifunctional enzyme, mitochondrial (HADHA, HADHB); in Mitochondrial Matrix
17. Glutaryl-CoA => Crotonoyl-CoA + Carbon dioxide; catalyst: Glutaryl-CoA dehydrogenase, mitochondrial (GCDH); EC 1.3.8.6; in Mitochondrial Matrix
18. Octanoyl-CoA + electron-transfer flavoprotein => Reduced electron-transfer flavoprotein + (2E)-Octenoyl-CoA; catalyst: Long-chain specific acyl-CoA dehydrogenase, mitochondrial (ACADL); EC 1.3.8.8; in Mitochondrial Matrix
19. Hexanoyl-CoA + electron-transfer flavoprotein => Reduced electron-transfer flavoprotein + (2E)-Hexenoyl-CoA; catalyst: Short/branched chain specific acyl-CoA dehydrogenase, mitochondrial (ACADSB), Short-chain specific acyl-CoA dehydrogenase, mitochondrial (ACADS), Long-chain specific acyl-CoA dehydrogenase, mitochondrial (ACADL), Medium-chain specific acyl-CoA dehydrogenase, mitochondrial (ACADM); EC 1.3.8.8; in Mitochondrial Matrix
20. electron-transfer flavoprotein + Decanoyl-CoA => (2E)-Decenoyl-CoA + Reduced electron-transfer flavoprotein; in Mitochondrial Matrix
21. Tetradecanoyl-CoA + electron-transfer flavoprotein => Reduced electron-transfer flavoprotein + (2E)-Tetradecenoyl-CoA; catalyst: Long-chain specific acyl-CoA dehydrogenase, mitochondrial (ACADL); EC 1.3.8.8; in Mitochondrial Matrix
22. Coenzyme A + Palmitic acid + Adenosine triphosphate => Adenosine monophosphate + Palmityl-CoA + Pyrophosphate; catalyst: Long-chain-fatty-acid--CoA ligase 1 (ACSL1); EC 6.2.1.3; in Mitochondrial Outer Membrane
23. electron-transfer flavoprotein [Mitochondrial Inner Membrane] + Palmityl-CoA [Mitochondrial Inner Membrane] => (2E)-Hexadecenoyl-CoA [Mitochondrial Matrix] + Reduced electron-transfer flavoprotein [Mitochondrial Matrix]; catalyst: Medium-chain specific acyl-CoA dehydrogenase, mitochondrial (ACADM) in Mitochondrial Matrix, Very long-chain specific acyl-CoA dehydrogenase, mitochondrial (ACADVL) in Mitochondrial Inner Membrane; EC 1.3.8.9
24. L-Carnitine + Palmityl-CoA <=> L-Palmitoylcarnitine + Coenzyme A; catalyst: Carnitine O-palmitoyltransferase 2, mitochondrial (CPT2), Carnitine O-palmitoyltransferase 1 (CPT1A) in Mitochondrial Outer Membrane; EC 2.3.1.21; in Mitochondrial Inner Membrane
25. Transport: L-Palmitoylcarnitine [Cytoplasm] => L-Palmitoylcarnitine [Mitochondrial Matrix]
26. 3-Hydroxybutyryl-CoA + NAD <=> Acetoacetyl-CoA + NADH + Hydrogen Ion; catalyst: Trifunctional enzyme, mitochondrial (HADHA, HADHB); in Mitochondrial Matrix
27. 3-Hydroxyhexanoyl-CoA <=> Water + (2E)-Hexenoyl-CoA; catalyst: Enoyl-CoA hydratase, mitochondrial (ECHS1); EC 4.2.1.17; in Mitochondrial Matrix
28. Acetyl-CoA + Butyryl-CoA => 3-Oxohexanoyl-CoA + Coenzyme A; catalyst: Acetyl-CoA acyltransferase (ACAA2); EC 2.3.1.16; in Mitochondrial Matrix
29. 3-Hydroxyhexanoyl-CoA + NAD <=> 3-Oxohexanoyl-CoA + NADH + Hydrogen Ion; catalyst: Trifunctional enzyme, mitochondrial (HADHA, HADHB); in Mitochondrial Matrix
30. electron-transfer flavoprotein + Butyryl-CoA <=> Crotonoyl-CoA + Reduced electron-transfer flavoprotein; catalyst: Medium-chain specific acyl-CoA dehydrogenase, mitochondrial (ACADM), Long-chain specific acyl-CoA dehydrogenase, mitochondrial (ACADL), Short/branched chain specific acyl-CoA dehydrogenase, mitochondrial (ACADSB); EC 1.3.8.8; in Mitochondrial Matrix
31. 3-Hydroxybutyryl-CoA <=> Crotonoyl-CoA + Water; catalyst: Enoyl-CoA hydratase, mitochondrial (ECHS1); EC 4.2.1.17; in Mitochondrial Matrix
32. 2 Acetyl-CoA <=> Acetoacetyl-CoA + Coenzyme A; catalyst: Acetyl-CoA acetyltransferase, mitochondrial (ACAT1); EC 2.3.1.9; in Mitochondrial Matrix

Linked pathways:
Glycerolipid Metabolism (SMP0000039) via Palmitic acid; Fatty Acid Elongation in Mitochondria (SMP0000054) via Palmitic acid; Phospholipid Biosynthesis (SMP0000025) via Palmitic acid

References:
PMID 3658174, PMID 8900227, PMID 16602100, PMID 10699052, PMID 12555941, PMID 18926513, PMID 10407775, PMID 11854167, PMID 19047759, PMID 9600456, PMID 1988962, PMID 1961767, PMID 9073515, PMID 25125611, PMID 26000322, PMID 8135828, PMID 7918661